EC 1.3.99.4: 3-oxosteroid 1-dehydrogenase (BRENDA) (part 2 of 5)

Protein in Pimelobacter simplex: studied in [Kloosterman IV 1984, Penasse 1974, Udvardy 1982, Abul-Hajj 1978, Choi 1995a, Choi 1995b, Molnar 1995, Li 2007, Luo 2020]
Natural substrates and products in Pimelobacter simplex: a 3-oxosteroid + acceptor -> a 3-oxo-delta1-steroid + reduced acceptor [Luo 2020]
Substrates and products in Pimelobacter simplex: substrate must have a 3-oxo-group, a DELTA4-double bond and axial hydrogens at 1alpha and 2beta positions [Penasse 1974]; 4-androstene-3,17-dione + acceptor -> 1,4-androstene-3,17-dione + reduced acceptor [Abul-Hajj 1978, Choi 1995a, Molnar 1995]; acceptor: phenazine methosulfate [Abul-Hajj 1978]; acceptor: menadione [Abul-Hajj 1978]; 4-androstene-3,11,17-trione + acceptor -> 1,4-androstene-3,11,17-trione + reduced acceptor [Choi 1995a]; 4-pregnene-3,20-dione + acceptor -> 1,4-pregnene-3,20 dione + reduced acceptor [Choi 1995a]; cortisone + acceptor -> 1,4-pregnene-17alpha,21-diol-3,11,20-trione + reduced acceptor [Choi 1995a]; testosterone + acceptor -> 17beta-hydroxyandrost-1,4-diene-3-one + reduced acceptor [Choi 1995a]; 4-androstene-3,17-dione + phenazine methosulfate -> 1,4-androstene-3,17-dione + reduced phenazine methosulfate [Li 2007]; 17-methyl-testosterone + 2,6-dichlorophenol-indophenol -> ? + reduced 2,6-dichlorophenol-indophenol [Luo 2020]; 17alpha,21-dihydroxyprogesterone 21-acetate + 2,6-dichlorophenol-indophenol -> ? + reduced 2,6-dichlorophenol-indophenol (Reichstein substance S 21-acetate (RSA), best substrate) [Luo 2020]; 17alpha-hydroxyprogesterone + 2,6-dichlorophenol-indophenol -> 17alpha-hydroxy-pregna-1,4-diene-3,20-dione + reduced 2,6-dichlorophenol-indophenol [Luo 2020]; 4-androstene-3,17-dione + 2,6-dichlorophenol-indophenol -> 1,4-androstadiene-3,17-dione + reduced 2,6-dichlorophenol-indophenol [Luo 2020]; 4-cholesten-3-one + 2,6-dichlorophenol-indophenol -> ? + reduced 2,6-dichlorophenol-indophenol [Luo 2020]; canrenone + 2,6-dichlorophenol-indophenol -> ? + reduced 2,6-dichlorophenol-indophenol (best substrate) [Luo 2020]; cortisone acetate + 2,6-dichlorophenol-indophenol -> prednisolone acetate + reduced 2,6-dichlorophenol-indophenol [Luo 2020]; assay and detection with phenazine methosulfate (PMS) and 2,6-dichlorophenloindophenol (DCPIP). Catalytic activity and substrate profile of isozyme KsdD3, each KsdD isozyme exhibits distinct substrate profile, overview. KsdD3 is most active and versatile isozyme from Arthrobacter simplex. No activity of KsdD3 with 9alpha-hydroxy-4-androstene-3,17-dione, 17alpha-hydroxyprogesterone, 17alpha,21-dihydroxyprogesterone 21-acetate (RSA), dehydroepiandrosterone, 11beta,17alpha,21-trihydroxypregn-4-ene-3,20-dione, 11beta,17alpha,21-trihydroxypregn-4-ene-3,20-dione acetate, cortisone acetate, 5alpha-androstane-17beta-ol-3-one, and 5alpha-pregnane-3,20-dione [Luo 2020]
Substrates and products in Pimelobacter simplex: assay with phenazine methosulfate (PMS) and 2,6-dichlorophenloindophenol (DCPIP). Catalytic activity and substrate profile of isozyme KsdD5, each KsdD isozyme exhibits distinct substrate profile, overview. No activity of KsdD5 with 9alpha-hydroxy-4-androstene-3,17-dione, canrenone, 4-cholest-3-one, dehydroepiandrosterone, 11beta,17alpha,21-trihydroxypregn-4-ene-3,20-dione, 11beta,17alpha,21-trihydroxypregn-4-ene-3,20-dione acetate, 5alpha-androstane-17beta-ol-3-one, and 5alpha-pregnane-3,20-dione [Luo 2020]; progesterone + 2,6-dichlorophenol-indophenol -> pregna-1,4-diene-3,20-dione + reduced 2,6-dichlorophenol-indophenol [Luo 2020]; testosterone + 2,6-dichlorophenol-indophenol -> 17beta-hydroxyandrost-1,4-diene-3-one + reduced 2,6-dichlorophenol-indophenol [Luo 2020]
Cofactors in Pimelobacter simplex: 2,6-dichlorophenolindophenol (DCPIP) [Luo 2020]; FAD [Luo 2020]
Metals and ions in Pimelobacter simplex: no significant effects by 1 mM of EDTA, Mg2+, K+, and Na+ [Luo 2020]
Activators (+) in Pimelobacter simplex: acetone (activates at up to 25% v/v, inhibits slightly at 50% v/v) [Luo 2020]; DMSO (activates at up to 50% v/v) [Luo 2020]; ethanol (activates at up to 25% v/v, inhibits slightly at 50% v/v) [Luo 2020]; glycerol (activates at up to 25% v/v, inhibits slightly at 50% v/v) [Luo 2020]; isopropylalcohol (activates at up to 25% v/v, inhibits slightly at 50% v/v) [Luo 2020]; methanol (activates at up to 25% v/v, inhibits slightly at 50% v/v) [Luo 2020]; Tween 60 (activates at up to 25% v/v, inhibits slightly at 50% v/v) [Luo 2020]
Inhibitors (-) in Pimelobacter simplex: hydrocortisone [Kloosterman IV 1984]; AgNO3 [Choi 1995a]; CuCl2 [Choi 1995a]; HgCl2 [Choi 1995a]; not sensitive to carbonyl reagents and little sensitivity to metal chelating agents [Choi 1995a]; p-chloromercuribenzoate [Choi 1995a]; acetone (activates at up to 25% v/v, inhibits slightly at 50% v/v) [Luo 2020]; Ca2+ (70% inhibition at 1 mM) [Luo 2020]; Cu2+ (over 95% inhibition at 1 mM) [Luo 2020]; ethanol (activates at up to 25% v/v, inhibits slightly at 50% v/v) [Luo 2020]; Fe3+ (50% inhibition at 1 mM) [Luo 2020]; glycerol (activates at up to 25% v/v, inhibits slightly at 50% v/v) [Luo 2020]; isopropylalcohol (activates at up to 25% v/v, inhibits slightly at 50% v/v) [Luo 2020]; methanol (activates at up to 25% v/v, inhibits slightly at 50% v/v) [Luo 2020]; Mn2+ (72% inhibition at 1 mM) [Luo 2020]; NH4+ (10% inhibition at 1 mM) [Luo 2020]; Ni2+ (90% inhibition at 1 mM) [Luo 2020]; Tween 60 (activates at up to 25% v/v, inhibits slightly at 50% v/v) [Luo 2020]; Zn2+ (55% inhibition at 1 mM) [Luo 2020]
KM in Pimelobacter simplex: 0.071 mM for 4-androstene-3,17-dione [Choi 1995a]; 0.0596 mM for progesterone (pH 7.0, 30°C, recombinant isozyme KsdD3) [Luo 2020]; 0.0623 mM for testosterone (pH 7.0, 30°C, recombinant isozyme KsdD3) [Luo 2020]; 0.0837 mM for canrenone (pH 7.0, 30°C, recombinant isozyme KsdD3) [Luo 2020]; 0.0885 mM for 17-methyl-testosterone (pH 7.0, 30°C, recombinant isozyme KsdD3) [Luo 2020]; 0.0888 mM for cortisone acetate (pH 7.5, 35°C, recombinant isozyme KsdD3) [Luo 2020]; 0.0952 mM for 4-Cholesten-3-one (pH 7.0, 30°C, recombinant isozyme KsdD3) [Luo 2020]; 0.1264 mM for 4-androstene-3,17-dione (pH 7.0, 30°C, recombinant isozyme KsdD3) [Luo 2020]; 0.1512 mM for 17alpha,21-dihydroxyprogesterone 21-acetate (pH 7.5, 35°C, recombinant isozyme KsdD3) [Luo 2020]; 0.1527 mM for 17-methyl-testosterone (pH 7.5, 35°C, recombinant isozyme KsdD3) [Luo 2020]; 0.1552 mM for progesterone (pH 7.5, 35°C, recombinant isozyme KsdD3) [Luo 2020]; 0.1552 mM for 17alpha-hydroxyprogesterone (pH 7.5, 35°C, recombinant isozyme KsdD3) [Luo 2020]; 0.159 mM for 4-androstene-3,17-dione (pH 7.5, 35°C, recombinant isozyme KsdD3) [Luo 2020]; 0.1736 mM for testosterone (pH 7.5, 35°C, recombinant isozyme KsdD3) [Luo 2020]
kcat in Pimelobacter simplex: 15.7 s-1 for progesterone (pH 7.0, 30°C, recombinant isozyme KsdD3) [Luo 2020]; 24.7 s-1 for testosterone (pH 7.0, 30°C, recombinant isozyme KsdD3) [Luo 2020]; 27.8 s-1 for 4-Cholesten-3-one (pH 7.0, 30°C, recombinant isozyme KsdD3) [Luo 2020]; 45.4 s-1 for 17-methyl-testosterone (pH 7.0, 30°C, recombinant isozyme KsdD3) [Luo 2020]; 57.7 s-1 for progesterone (pH 7.5, 35°C, recombinant isozyme KsdD3) [Luo 2020]; 59.2 s-1 for testosterone (pH 7.5, 35°C, recombinant isozyme KsdD3) [Luo 2020]; 67.4 s-1 for cortisone acetate (pH 7.5, 35°C, recombinant isozyme KsdD3) [Luo 2020]; 79.7 s-1 for 4-androstene-3,17-dione (pH 7.5, 35°C, recombinant isozyme KsdD3) [Luo 2020]; 86.1 s-1 for 4-androstene-3,17-dione (pH 7.0, 30°C, recombinant isozyme KsdD3) [Luo 2020]; 92.8 s-1 for 17alpha-hydroxyprogesterone (pH 7.5, 35°C, recombinant isozyme KsdD3) [Luo 2020]; 95.8 s-1 for canrenone (pH 7.0, 30°C, recombinant isozyme KsdD3) [Luo 2020]; 103.1 s-1 for 17-methyl-testosterone (pH 7.5, 35°C, recombinant isozyme KsdD3) [Luo 2020]; 126.1 s-1 for 17alpha,21-dihydroxyprogesterone 21-acetate (pH 7.5, 35°C, recombinant isozyme KsdD3) [Luo 2020]
kcat/KM in Pimelobacter simplex: 263.4 mM-1 s-1 for progesterone (pH 7.0, 30°C, recombinant isozyme KsdD3) [Luo 2020]; 341 mM-1 s-1 for testosterone (pH 7.5, 35°C, recombinant isozyme KsdD3) [Luo 2020]; 371.8 mM-1 s-1 for progesterone (pH 7.5, 35°C, recombinant isozyme KsdD3) [Luo 2020]; 396.5 mM-1 s-1 for testosterone (pH 7.0, 30°C, recombinant isozyme KsdD3) [Luo 2020]; 501.3 mM-1 s-1 for 4-androstene-3,17-dione (pH 7.5, 35°C, recombinant isozyme KsdD3) [Luo 2020]; 513 mM-1 s-1 for 17-methyl-testosterone (pH 7.0, 30°C, recombinant isozyme KsdD3) [Luo 2020]; 597.9 mM-1 s-1 for 17alpha-hydroxyprogesterone (pH 7.5, 35°C, recombinant isozyme KsdD3) [Luo 2020]; 675.2 mM-1 s-1 for 17-methyl-testosterone (pH 7.5, 35°C, recombinant isozyme KsdD3) [Luo 2020]; 681.2 mM-1 s-1 for 4-androstene-3,17-dione (pH 7.0, 30°C, recombinant isozyme KsdD3) [Luo 2020]; 759 mM-1 s-1 for cortisone acetate (pH 7.5, 35°C, recombinant isozyme KsdD3) [Luo 2020]; 834 mM-1 s-1 for 17alpha,21-dihydroxyprogesterone 21-acetate (pH 7.5, 35°C, recombinant isozyme KsdD3) [Luo 2020]; 1144.6 mM-1 s-1 for canrenone (pH 7.0, 30°C, recombinant isozyme KsdD3) [Luo 2020]
Specific activity in Pimelobacter simplex: 0.000015 µmol/min/mg (intracellular, soluble, recombinant enzyme, in 0.86 M Tris-HCl (pH9.0), 150 mM phenazine methosulfate, at 25°C, using 4-androstene-3,17-dione as substrate) [Li 2007]; 0.000111 µmol/min/mg (exracellular, soluble, recombinant enzyme, in 0.86 M Tris-HCl (pH9.0), 150 mM phenazine methosulfate, at 25°C, using 4-androstene-3,17-dione as substrate) [Li 2007]; 15700 µmol/min/mg (purified recombinant wild-type enzyme, pH 7.0, 30°C, substrate progesterone) [Luo 2020]; 23100 µmol/min/mg (purified recombinant wild-type enzyme, pH 7.0, 30°C, substrate testosterone) [Luo 2020]; 40900 µmol/min/mg (purified recombinant wild-type enzyme, pH 7.0, 30°C, substrate 4-cholesten-3-one) [Luo 2020]; 51300 µmol/min/mg (purified recombinant wild-type enzyme, pH 7.5, 35°C, substrate testosterone) [Luo 2020]; 51600 µmol/min/mg (purified recombinant wild-type enzyme, pH 7.5, 35°C, substrate progesterone) [Luo 2020]; 59200 µmol/min/mg (purified recombinant wild-type enzyme, pH 7.5, 35°C, substrate cortisone acetate) [Luo 2020]; 66200 µmol/min/mg (purified recombinant wild-type enzyme, pH 7.0, 30°C, substrate 17-methyl-testosterone) [Luo 2020]; 72600 µmol/min/mg (purified recombinant wild-type enzyme, pH 7.5, 35°C, substrate 4-androstene-3,17-dione) [Luo 2020]; 80600 µmol/min/mg (purified recombinant wild-type enzyme, pH 7.0, 30°C, substrate 4-androstene-3,17-dione) [Luo 2020]; 81700 µmol/min/mg (purified recombinant wild-type enzyme, pH 7.5, 35°C, substrate 17alpha-hydroxyprogesterone) [Luo 2020]; 90700 µmol/min/mg (purified recombinant wild-type enzyme, pH 7.5, 35°C, substrate 17-methyl-testosterone) [Luo 2020]; 91500 µmol/min/mg (purified recombinant wild-type enzyme, pH 7.0, 30°C, substrate canrenone) [Luo 2020]; 109200 µmol/min/mg (purified recombinant wild-type enzyme, pH 7.5, 35°C, substrate 17alpha,21-dihydroxyprogesterone 21-acetate) [Luo 2020]
Function in Pimelobacter simplex: malfunction (all ksdD-overexpressing strains (isozymes KsdD1-5) not only exhibit a faster initial conversion rate (increased by 22-102%) but also achieve a higher conversion ratio (increased by 15-66%) than that of the control strain during the conversion of 4-androstene-3,17-dione to 1,4-androstadiene-3,17-dione. Apparently, KsdD3 and KsdD2 have more effect on DELTA1-dehydrogenation) [Luo 2020]; the key residues of isozyme KsdD5 with more versatility are revealed by structural modeling and site-directed mutagenesis. Enzyme residues Y528 and G532 act as an electrophile to promote labilization of the C2 hydrogen atoms of the 3-oxosteroid substrate. With the assistance of Y118, the general base Y355 captured the axial beta-hydrogen from the C2 atom as a proton, whereas FAD accepts the axial alpha-hydrogen from the C1 atom of the substrate as a hydride ion. Finally, a double bond between the C1 and C2 atoms is formed. Local models of the active site residues Y118, Y355, Y528, and G532, A255, R256, G258, G259, and L261, and F266 and R273 for KsdD5 with cofactor FAD [Luo 2020]; physiological function (3-ketosteroid DELTA1-dehydrogenase (KsdD) is the key enzyme responsible for DELTA1-dehydrogenation, which is one of the most valuable reactions for steroid catabolism, roles of the putative KsdD homologues in DELTA1-dehydrogenation) [Luo 2020]
Localisation in Pimelobacter simplex: cytoplasm [Luo 2020]; extracellular [Luo 2020]
Variants in Pimelobacter simplex: A255F (site-directed mutagenesis, inactive mutant) [Luo 2020]; A255G (site-directed mutagenesis, inactive mutant) [Luo 2020]; F266A (site-directed mutagenesis, inactive mutant) [Luo 2020]; G258A (site-directed mutagenesis, inactive mutant) [Luo 2020]; G532A (site-directed mutagenesis, the mutant shows over 70% reduced activity compare to wild-type enzyme) [Luo 2020]; L261A (site-directed mutagenesis, inactive mutant) [Luo 2020]; R256A (site-directed mutagenesis, almost inactive mutant) [Luo 2020]; R256H (site-directed mutagenesis, the mutant shows over 70% reduced activity compare to wild-type enzyme) [Luo 2020]; R273A (site-directed mutagenesis, inactive mutant) [Luo 2020]; V259A (site-directed mutagenesis, inactive mutant) [Luo 2020]; V259F (site-directed mutagenesis, inactive mutant) [Luo 2020]; Y118A (site-directed mutagenesis, almost inactive mutant) [Luo 2020]; Y355A (site-directed mutagenesis, the mutant shows over 70% reduced activity compare to wild-type enzyme) [Luo 2020]; Y528A (site-directed mutagenesis, inactive mutant) [Luo 2020]
Subunits in Pimelobacter simplex: monomer (1 * 55000, SDS-PAGE, PAGE, gel filtration, N-terminal sequence) [Choi 1995a]; secondary structure analysis and comparison of KsdD isozymes from Arthrobacter simplex, overview [Luo 2020]
Molecular weight in Pimelobacter simplex: 55000 Da (SDS-PAGE, gel filtration) [Choi 1995a]; 55000 overexpressed in Streptomyces lividans [Choi 1995b]; 55000 Da (SDS-PAGE) [Li 2007]
pH optimum in Pimelobacter simplex: 10 (substrate 4-androstene-3,17-dione, buffer 0.1 M glycine-NaOH) [Choi 1995a]; 7 (isozyme KsdD3) [Luo 2020]; 7.5 (isozyme KsdD5) [Luo 2020]
pH range in Pimelobacter simplex: 6-9 (over 40% of maximal activity within this range) [Luo 2020]
Temperature optimum in Pimelobacter simplex: 37 °C (assay at) [Choi 1995a]; 30 °C (isozyme KsdD3) [Luo 2020]; 35 °C (isozyme KsdD5) [Luo 2020]
Temperature range in Pimelobacter simplex: 15-40 °C (maximum at 40°C, enzyme stable below 40°C) [Choi 1995a]; 15-45 °C (over 40% of maximal activity within this range) [Luo 2020]
pI in Pimelobacter simplex: 5.43 (sequence calculation) [Luo 2020]; 5.79 (sequence calculation) [Luo 2020]
pH stability in Pimelobacter simplex: 5.5-9 (over 40% of activity retained within this range) [Luo 2020]
Thermal stability in Pimelobacter simplex: 20 °C (purified recombinant enzyme, completely stable at) [Luo 2020]; 35 °C (purified recombinant enzyme, loss of 40% activity) [Luo 2020]; 40 °C (purified recombinant enzyme, loss of 80% activity) [Luo 2020]; 55 °C (purified recombinant enzyme, inactivation) [Luo 2020]
Storage in Pimelobacter simplex: 4°C, 10% glycerol, at least 3 months stable [Choi 1995a]
Organic solvents in Pimelobacter simplex: Glycerol (10%, stabilization) [Choi 1995a]
Cloning in Pimelobacter simplex: expression in Streptomyces lividans [Molnar 1995]; expressed in Bacillus subtilis strain WB600 [Li 2007]; isozyme KsdD3, sequence comparisons and phylogenetic analysis, genetic organization of the five KsdD homologues and in silico analysis of ksdD promoter regions, the putative promoter sequence for ksdD3 ORF lies in the intergenic region between bphE3 and ksdD3 ORFs, quantitative real time PCR enzyme expression analysis, recombinant expression of codon-optimized His-tagged enzyme in Escherichia coli strain BL21(DE3) [Luo 2020]; isozyme KsdD5, sequence comparisons and phylogenetic analysis, genetic organization of the five KsdD homologues in silico analysis of ksdD promoter regions, quantitative real time PCR enzyme expression analysis, recombinant expression of codon-optimized His-tagged enzyme in Escherichia coli strain BL21(DE3) [Luo 2020]
Purification in Pimelobacter simplex: recombinant His-tagged isozyme from Escherichia coli strain BL21(DE3) by nickel affinity chromatography and ultrafiltration [Luo 2020]
Names used in Pimelobacter simplex: 3-ketosteroid-DELTA1-dehydrogenase [Li 2007]; KSDH [Li 2007]; 3-ketosteroid delta1-dehydrogenase [Luo 2020]; KsdD [Luo 2020]; KsdD3 [Luo 2020]; KsdD5 [Luo 2020]

Protein in Mycolicibacterium neoaurum: ksdD (C6KID9) [Wei 2010, Qin 2017]; gene ksdD [Zhang 2013]; studied in [Shao 2016]; C8CJG6, W0NR13, W0NUN5 (C8CJG6: isoform KstD1; W0NR13: isoform KstD2; W0NUN5: isoform KstD3) [Yao 2014]; ksdD (C6KID9), C8CJG6 [Wang 2017]; A0A2P1IUZ5 [Zhang 2019]; A0A2P1IUY8, A0A2P1IUZ1, A0A2P1IUZ5 [Zhang 2018]
Natural substrates and products in Mycolicibacterium neoaurum: 4-androstene-3,17-dione + FAD -> 1,4-androstadiene-3,17-dione + FADH2 [Wei 2010, Zhang 2013, Qin 2017]; a 3-oxosteroid + acceptor -> a 3-oxo-delta1-steroid + reduced acceptor [Wang 2017, Zhang 2019]; 4-androstene-3,17-dione + acceptor -> 1,4-androstadiene-3,17-dione + reduced acceptor [Zhang 2019, Zhang 2018]
Substrates and products in Mycolicibacterium neoaurum: 4-androstene-3,17-dione + FAD -> 1,4-androstadiene-3,17-dione + FADH2 (with artificial electron acceptors phenazine methosulfate and dichlorophenolindophenol) [Wei 2010, Zhang 2013]; 9alpha-hydroxy-4-androstene-3,17-dione + FAD -> 9alpha-hydroxy-1,4-androstadiene-3,17-dione + FADH2 [Wei 2010]; 4-androstene-3,17-dione + 2,6-dichlorophenol-indophenol -> 1,4-androstadiene-3,17-dione + reduced 2,6-dichlorophenol-indophenol [Shao 2016, Yao 2014, Zhang 2018]; 4-androstene-17beta-ol-3-one + 2,6-dichlorophenol-indophenol -> 1,4-androstadiene-17beta-ol-3-one + reduced 2,6-dichlorophenol-indophenol [Yao 2014]; 5alpha-androstane-17beta-ol-3-one + 2,6-dichlorophenol-indophenol -> 5alpha-androst-1-ene-17beta-ol-3-one + reduced 2,6-dichlorophenol-indophenol [Yao 2014]; 9alpha-hydroxy-4-androstene-3,17-dione + 2,6-dichlorophenol-indophenol -> 9alpha-hydroxyandrost-1,4-diene-3,17-dione + reduced 2,6-dichlorophenol-indophenol [Yao 2014]; progesterone + 2,6-dichlorophenol-indophenol -> pregna-1,4-diene-3,20-dione + reduced 2,6-dichlorophenol-indophenol [Yao 2014]; 11beta,17alpha,21-trihydroxypregn-4-ene-3,20-dione + acceptor -> 1,4-pregnene-17alpha,21-diol-3,11,20-trione + reduced acceptor (hydrocortisone) [Zhang 2019]; 11beta,17alpha,21-trihydroxypregn-4-ene-3,20-dione acetate + acceptor -> 1,4-pregnene-17alpha,21-diol-3,11,20-trione acetate + reduced acceptor (hydrocortisone acetate) [Zhang 2019]; 16,17alpha-epoxyprogesterone + acceptor -> ? + reduced acceptor [Zhang 2019]; 17alpha,21-dihydroxyprogesterone 21-acetate + acceptor -> ? + reduced acceptor (RSA) [Zhang 2019]; 17alpha-hydroxypregn-4-ene-3,20-dione + acceptor -> 1,4-pregnene-17alpha-ol-3,20-dione + reduced acceptor [Zhang 2019]; 9alpha-hydroxy-4-androstene-3,17-dione + acceptor -> ? + reduced acceptor [Zhang 2019]; androsta-4,9(11)-diene-3,17-dione + acceptor -> ? + reduced acceptor (NSC 44826) [Zhang 2019]; canrenone + acceptor -> ? + reduced acceptor [Zhang 2019]; enzyme KstD2 displays a high activity on a range of substrates, including 17alpha-hydroxypregn-4-ene-3,20-dione (17alpha-OH-P), androsta-4,9(11)-diene-3,17-dione (NSC 44826), and 4-androstene-3,17-dione (AD), substrate activity and kinetics, overview [Zhang 2019]; 22-hydroxy-23, 24-bisnorchola-4-en-3-one + 2,6-dichlorophenol-indophenol -> ? + reduced 2,6-dichlorophenol-indophenol [Zhang 2018]; 9,22-dihydroxy-23,24-bisnorchol-4-ene-3-one + 2,6-dichlorophenol-indophenol -> ? + reduced 2,6-dichlorophenol-indophenol [Zhang 2018]
Substrates and products in Mycolicibacterium neoaurum: 9alpha-hydroxy-4-androstene-3,17-dione + 2,6-dichlorophenol-indophenol -> 9alpha-hydroxy-1,4-androstadiene 3,17-dione + reduced 2,6-dichlorophenol-indophenol [Zhang 2018]; among the three KstD isozymes, KstD2 shows the highest enzymatic activity when expressed heterogeneously, and KstD1 performs poorly, especially in Escherichia coli. For isozyme KstD3, the KstD enzyme activities are hardly detected in either host, Escherichia coli or Bacillus subtilis [Zhang 2018]; 4-androstene-3,17-dione + FAD -> 1,4-androstadiene-3,17-dione + FADH2 (residues Y122, Y125, S138, E140, and Y541 from the FAD-binding domain and Y365 from the catalytic domain play a key role in this reaction) [Qin 2017]
Cofactors in Mycolicibacterium neoaurum: FAD (putative N-terminal FAD-binding motif in KsdDM is GSG(A/G)(A/G)(A/G)X17E) [Wei 2010, Zhang 2013]; FAD [Zhang 2019]; 2,6-dichlorophenolindophenol (DCPIP) [Zhang 2018]; FAD (required) [Qin 2017]
Metals and ions in Mycolicibacterium neoaurum: Mg2+ (slightly activating at 1 mM) [Zhang 2019]; both the activity and stability of the enzyme are sensitive to various metal ions [Zhang 2019]
Inhibitors (-) in Mycolicibacterium neoaurum: Ca2+ (almost complete inhibition at 1 mM) [Zhang 2019]; Cu2+ (almost complete inhibition at 1 mM) [Zhang 2019]; Fe3+ (40.6% inhibition at 1 mM) [Zhang 2019]; Mn2+ (almost complete inhibition at 1 mM) [Zhang 2019]; not affected by Na+, K+, and EDTA at 1 mM [Zhang 2019]; Ni2+ (59.1% inhibition at 1 mM) [Zhang 2019]
KM in Mycolicibacterium neoaurum: 0.011 mM for 4-androstene-3,17-dione (pH 7.0, 30°C) [Shao 2016]; 0.034 mM for 4-androstene-3,17-dione (pH 7.0, 30°C) [Shao 2016]; 0.011 mM for 4-androstene-17beta-ol-3-one (pH 7.0, 30°C) [Yao 2014]; 0.025 mM for 4-androstene-3,17-dione (pH 7.0, 30°C) [Yao 2014]; 0.025 mM for 9alpha-hydroxy-4-androstene-3,17-dione (pH 7.0, 30°C) [Yao 2014]; 0.035 mM for 5alpha-androstane-17beta-ol-3-one (pH 7.0, 30°C) [Yao 2014]; 0.0379 mM for 5alpha-androstane-17beta-ol-3-one (pH 7.0, 30°C) [Yao 2014]; 0.039 mM for progesterone (pH 7.0, 30°C) [Yao 2014]; 0.045 mM for 9alpha-hydroxy-4-androstene-3,17-dione (pH 7.0, 30°C) [Yao 2014]; 0.06 mM for progesterone (pH 7.0, 30°C) [Yao 2014]; 0.065 mM for 4-androstene-3,17-dione (pH 7.0, 30°C) [Yao 2014]; 0.082 mM for 4-androstene-17beta-ol-3-one (pH 7.0, 30°C) [Yao 2014]; 0.085 mM for 4-androstene-17beta-ol-3-one (pH 7.0, 30°C) [Yao 2014]; 0.105 mM for 9alpha-hydroxy-4-androstene-3,17-dione (pH 7.0, 30°C) [Yao 2014]; 0.125 mM for progesterone (pH 7.0, 30°C) [Yao 2014]; 0.16 mM for 4-androstene-3,17-dione (pH 7.0, 30°C) [Yao 2014]; Michaelis-Menten kinetics [Zhang 2019]; 0.0158 mM for 17alpha,21-dihydroxyprogesterone 21-acetate (recombinant enzyme, pH 8.0, 40°C) [Zhang 2019]; 0.0211 mM for 17alpha-hydroxypregn-4-ene-3,20-dione (recombinant enzyme, pH 8.0, 40°C) [Zhang 2019]; 0.0305 mM for 16,17alpha-epoxyprogesterone (recombinant enzyme, pH 8.0, 40°C) [Zhang 2019]; 0.0687 mM for canrenone (recombinant enzyme, pH 8.0, 40°C) [Zhang 2019]; 0.1434 mM for 4-androstene-3,17-dione (recombinant enzyme, pH 8.0, 40°C) [Zhang 2019]; 0.1733 mM for androsta-4,9(11)-diene-3,17-dione (recombinant enzyme, pH 8.0, 40°C) [Zhang 2019]; 0.1919 mM for 11beta,17alpha,21-trihydroxypregn-4-ene-3,20-dione acetate (recombinant enzyme, pH 8.0, 40°C) [Zhang 2019]; 0.8327 mM for 9alpha-hydroxy-4-androstene-3,17-dione (recombinant enzyme, pH 8.0, 40°C) [Zhang 2019]; 0.9158 mM for 11beta,17alpha,21-trihydroxypregn-4-ene-3,20-dione (recombinant enzyme, pH 8.0, 40°C) [Zhang 2019]
kcat in Mycolicibacterium neoaurum: 0.04 s-1 for 4-androstene-3,17-dione (pH 7.0, 30°C) [Shao 2016]; 0.096 s-1 for 4-androstene-3,17-dione (pH 7.0, 30°C) [Shao 2016]; 1862.9 s-1 for 9alpha-hydroxy-4-androstene-3,17-dione (recombinant enzyme, pH 8.0, 40°C) [Zhang 2019]; 2774.12 s-1 for canrenone (recombinant enzyme, pH 8.0, 40°C) [Zhang 2019]; 2842.34 s-1 for 11beta,17alpha,21-trihydroxypregn-4-ene-3,20-dione (recombinant enzyme, pH 8.0, 40°C) [Zhang 2019]; 6475.3 s-1 for androsta-4,9(11)-diene-3,17-dione (recombinant enzyme, pH 8.0, 40°C) [Zhang 2019]; 6825.77 s-1 for 11beta,17alpha,21-trihydroxypregn-4-ene-3,20-dione acetate (recombinant enzyme, pH 8.0, 40°C) [Zhang 2019]; 8452.5 s-1 for 17alpha,21-dihydroxyprogesterone 21-acetate (recombinant enzyme, pH 8.0, 40°C) [Zhang 2019]; 9625.36 s-1 for 4-androstene-3,17-dione (recombinant enzyme, pH 8.0, 40°C) [Zhang 2019]; 9929.5 s-1 for 17alpha-hydroxypregn-4-ene-3,20-dione (recombinant enzyme, pH 8.0, 40°C) [Zhang 2019]; 13849.8 s-1 for 16,17alpha-epoxyprogesterone (recombinant enzyme, pH 8.0, 40°C) [Zhang 2019]
kcat/KM in Mycolicibacterium neoaurum: 1.17 mM-1 s-1 for 4-androstene-3,17-dione (pH 7.0, 30°C) [Shao 2016]; 8.83 mM-1 s-1 for 4-androstene-3,17-dione (pH 7.0, 30°C) [Shao 2016]
Specific activity in Mycolicibacterium neoaurum: 0.8 µmol/min/mg (soluble recombinant His-tagged enzyme, cell extract, pH 7.0, 30°C) [Wei 2010]; 1.75 µmol/min/mg (recombinant enzyme expressed in Bacillus subtilis, pH 7.0, 30°C) [Zhang 2013]; 1.46 µmol/min/mg (pH 7.0, 30°C) [Shao 2016]; 1586 µmol/min/mg (purified enzyme, pH 8.0, 40°C, substrate 4-androstene-3,17-dione, conversion rate is 99%) [Zhang 2019]; 1719.21 µmol/min/mg (pH 8.0, 40°C, purified recombinant enzyme, substrate 9alpha-hydroxy-4-androstene-3,17-dione) [Zhang 2019]; 2560.15 µmol/min/mg (pH 8.0, 40°C, purified recombinant enzyme, substrate canrenone) [Zhang 2019]; 2623.11 µmol/min/mg (pH 8.0, 40°C, purified recombinant enzyme, substrate 11beta,17alpha,21-trihydroxypregn-4-ene-3,20-dione) [Zhang 2019]; 5975.86 µmol/min/mg (pH 8.0, 40°C, purified recombinant enzyme, substrate androsta-4,9(11)-diene-3,17-dione) [Zhang 2019]; 6299.29 µmol/min/mg (pH 8.0, 40°C, purified recombinant enzyme, substrate 11beta,17alpha,21-trihydroxypregn-4-ene-3,20-dione acetate) [Zhang 2019]; 7800.55 µmol/min/mg (pH 8.0, 40°C, purified recombinant enzyme, substrate 17alpha,21-dihydroxyprogesterone 21-acetate) [Zhang 2019]; 8882.95 µmol/min/mg (pH 8.0, 40°C, purified recombinant enzyme, substrate 4-androstene-3,17-dione) [Zhang 2019]; 9163.63 µmol/min/mg (pH 8.0, 40°C, purified recombinant enzyme, substrate 17alpha-hydroxypregn-4-ene-3,20-dione) [Zhang 2019]; 12781.5 µmol/min/mg (pH 8.0, 40°C, purified recombinant enzyme, substrate 6,17alpha-epoxyprogesterone) [Zhang 2019]
Function in Mycolicibacterium neoaurum: metabolism (the 3-ketosteroid-DELTA1-dehydrogenase is involved in steroid metabolism catalyzing the transformation of 4-androstene-3,17-dione to androst-1,4-diene-3,17-dione specifically) [Zhang 2013]; homology-based structural analysis and structure modeling of KstD2 using the structure of SQ1-KstD1 Rhodococcus erythropolis SQ1 (PDB ID 4C3Y). Enzyme KstD1 and KstD2 belongs to clusters 1 and 2, respectively [Zhang 2019]; physiological function (3-ketosteroid-DELTA1-dehydrogenase (KstD) catalyzes DELTA1-dehydrogenation and is involved in the steroid catabolism) [Zhang 2019]; metabolism (oxosteroid-DELTA1-dehydrogenase (KstD) is a key enzyme in the metabolic pathway for chemical modifications of steroid hormones, overview of proposed pathway for phytosterols degradation in mycobacteria) [Zhang 2018]; enzyme residues Y125, Y365, and Y541 are essential to the function of KsdD, residues Y122, S138, and E140 contribute to the catalysis of KsdD, modelling of the enzyme-substrate bindung structure, overview [Qin 2017]
Variants in Mycolicibacterium neoaurum: enzyme from strain ST-095 only differs in residue V366 from strain JC-12 (S366). Mutation results in almost 3fold higher catalytic efficiency in strain JC-12 [Shao 2016]; among the three KstD isozymes, KstD2 shows the highest enzymatic activity when expressed heterogeneously, and KstD1 performs poorly, especially in Escherichia coli. For isozyme KstD3, the KstD enzyme activities are hardly detected in either host, Escherichia coli or Bacillus subtilis [Zhang 2018]; construction of a kstD1 deletion mutant. Among the three KstD isozymes, KstD2 shows the highest enzymatic activity when expressed heterogeneously, and KstD1 performs poorly, especially in Escherichia coli. For isozyme KstD3, the KstD enzyme activities are hardly detected in either host, Escherichia coli or Bacillus subtilis [Zhang 2018]; E140V (site-directed mutagenesis, no significant change in enzyme expression is caused by the mutation, the mutant shows reduced activity with 4-androstene-3,17-dione compared to wild-type enzyme) [Qin 2017]; enzyme mutants are constructed based on in silico protein docking modeling using site-directed mutagenesis and exogenous expression [Qin 2017]; S138A (site-directed mutagenesis, no significant change in enzyme expression is caused by the mutation, the mutant shows reduced activity with 4-androstene-3,17-dione compared to wild-type enzyme) [Qin 2017]; Y122F (site-directed mutagenesis, no significant change in enzyme expression is caused by the mutation, the mutant shows similar activity with 4-androstene-3,17-dione compared to wild-type enzyme) [Qin 2017]; Y125F (site-directed mutagenesis, no significant change in enzyme expression is caused by the mutation, the mutant shows highly reduced activity with 4-androstene-3,17-dione compared to wild-type enzyme) [Qin 2017]; Y365F (site-directed mutagenesis, no significant change in enzyme expression is caused by the mutation, the mutant shows highly reduced activity with 4-androstene-3,17-dione compared to wild-type enzyme) [Qin 2017]; Y472F (site-directed mutagenesis, no significant change in enzyme expression is caused by the mutation, the mutant shows similar activity with 4-androstene-3,17-dione compared to wild-type enzyme) [Qin 2017]; Y541F (site-directed mutagenesis, no significant change in enzyme expression is caused by the mutation, the mutant shows highly reduced activity with 4-androstene-3,17-dione compared to wild-type enzyme) [Qin 2017]
Subunits in Mycolicibacterium neoaurum: x * 61000, SDS-PAGE [Shao 2016]; x * 61000, calculated [Yao 2014]; x * 54300, calculated [Yao 2014]; x * 60100, calculated [Yao 2014]
pH optimum in Mycolicibacterium neoaurum: 7 (assay at) [Wei 2010, Zhang 2013, Zhang 2018]; 8 (assay at) [Wang 2017]; 8 [Zhang 2019]
pH range in Mycolicibacterium neoaurum: 6-9 (over 50% of maximal activity within this range) [Zhang 2019]
Temperature optimum in Mycolicibacterium neoaurum: 30 °C (assay at) [Wei 2010, Zhang 2013, Wang 2017, Zhang 2018]; 40 °C [Zhang 2019]
Temperature range in Mycolicibacterium neoaurum: 25-50 °C (over 50% of maximal activity within this range) [Zhang 2019]
pH stability in Mycolicibacterium neoaurum: 5 (purified recombinant enzyme, 25% activity remaining) [Zhang 2019]; 6-9 (purified recombinant enzyme, over 80% activity remaining) [Zhang 2019]; 10 (purified recombinant enzyme, 30% activity remaining) [Zhang 2019]
Thermal stability in Mycolicibacterium neoaurum: 30 °C (purified recombinant enzyme, completely stable at) [Zhang 2019]; 40 °C (purified recombinant enzyme, 80% activity remaining) [Zhang 2019]; 45 °C (purified recombinant enzyme, 20% activity remaining) [Zhang 2019]; 50 °C (purified recombinant enzyme, inactivation) [Zhang 2019]
Stability in Mycolicibacterium neoaurum: both the activity and stability of the enzyme are sensitive to various metal ions [Zhang 2019]

References:
[Kloosterman IV 1984] Kloosterman IV, J.; Lilly, M.D. Effect of supersaturated aqueous hydrocortison concentrations on the DELTA1-dehydrogenase activity of free and immobilized Arthrobacter simplex (1984), Enzyme Microb. Technol., 6, 113-116.
[Penasse 1974] Penasse, L.; Nomine, G. The active center of the 3-oxosteroid delta-1-dehydrogenase from Arthrobacter simplex (1974), Eur. J. Biochem., 47, 555-559.
[Udvardy 1982] Udvardy, E.N.; Hantos, G. Kinetics of the formation of steroid-specific enzymes (1982), FEMS Symp., 13, 21-33.
[Abul-Hajj 1978] Abul-Hajj, Y.J. Isolation of vitamin K2(35) from Nocardia restrictus and Corynebacterium simplex. A natural electron acceptor in microbial steroid ring A dehydrogenations (1978), J. Biol. Chem., 253, 2356-2360.
[Choi 1995a] Choi, K.P.; Molnar, I.; Yamashita, M.; Murooka, Y. Purification and characterization of the 3-ketosteroid-DELTA1-dehydrogenase of Arthrobacter simplex produced in Streptomyces lividans (1995), J. Biochem., 117, 1043-1049.
[Choi 1995b] Choi, K.P.; Molnar, I.; Murooka, Y. Secretory overproduction of Arthrobacter simplex 3-ketosteroid DELTA1-dehydrogenase by Streptomyces lividans with a multi-copy shuttle vector (1995), Appl. Microbiol. Biotechnol., 43, 1044-1049.
[Molnar 1995] Molnar, I.; Choi, K.P.; Yamashita, M.; Murooka, Y. Molecular cloning, expression in Streptomyces lividans, and analysis of a gene cluster from Arthrobacter simplex encoding 3-ketosteroid-DELTA1-dehydrogenase, 3-ketosteroid-DELTA5-isomerase and a hypothetical regulatory protein (1995), Mol. Microbiol., 15, 895-905.
[Li 2007] Li, Y.; Lu, F.; Sun, T.; Du, L. Expression of ksdD gene encoding 3-ketosteroid-DELTA1-dehydrogenase from Arthrobacter simplex in Bacillus subtilis (2007), Lett. Appl. Microbiol., 44, 563-568.
[Wei 2010] Wei, W.; Wang, F.Q.; Fan, S.Y.; Wei, D.Z. Inactivation and augmentation of the primary 3-ketosteroid-DELTA1-dehydrogenase in Mycobacterium neoaurum NwIB-01: biotransformation of soybean phytosterols to 4-androstene-3,17-dione or 1,4-androstadiene-3,17-dione (2010), Appl. Environ. Microbiol., 76, 4578-4582.
[Zhang 2013] Zhang, W.; Shao, M.; Rao, Z.; Xu, M.; Zhang, X.; Yang, T.; Li, H.; Xu, Z. Bioconversion of 4-androstene-3,17-dione to androst-1,4-diene-3,17-dione by recombinant Bacillus subtilis expressing ksdd gene encoding 3-ketosteroid-DELTA1-dehydrogenase from Mycobacterium neoaurum JC-12 (2013), J. Steroid Biochem. Mol. Biol., 135, 36-42.
[Shao 2016] Shao, M.; Zhang, X.; Rao, Z.; Xu, M.; Yang, T.; Li, H.; Xu, Z.; Yang, S. A mutant form of 3-ketosteroid-Delta(1)-dehydrogenase gives altered androst-1,4-diene-3, 17-dione/androst-4-ene-3,17-dione molar ratios in steroid biotransformations by Mycobacterium neoaurum ST-095 (2016), J. Ind. Microbiol. Biotechnol., 43, 691-701 .
[Yao 2014] Yao, K.; Xu, L.Q.; Wang, F.Q.; Wei, D.Z. Characterization and engineering of 3-ketosteroid-Delta1-dehydrogenase and 3-ketosteroid-9alpha-hydroxylase in Mycobacterium neoaurum ATCC 25795 to produce 9alpha-hydroxy-4-androstene-3,17-dione through the catabolism of sterols (2014), Metab. Eng., 24, 181-191 .
[Wang 2017] Wang, X.; Feng, J.; Zhang, D.; Wu, Q.; Zhu, D.; Ma, Y. Characterization of new recombinant 3-ketosteroid-DELTA1-dehydrogenases for the biotransformation of steroids (2017), Appl. Microbiol. Biotechnol., 101, 6049-6060 .
[Zhang 2019] Zhang, R.; Xu, X.; Cao, H.; Yuan, C.; Yuminaga, Y.; Zhao, S.; Shi, J.; Zhang, B. Purification, characterization, and application of a high activity 3-ketosteroid-DELTA1-dehydrogenase from Mycobacterium neoaurum DSM 1381 (2019), Appl. Microbiol. Biotechnol., 103, 6605-6616 .
[Luo 2020] Luo, J.M.; Cui, H.L.; Jia, H.C.; Li, F.; Cheng, H.J.; Shen, Y.B.; Wang, M. Identification, biological characteristics, and active site residues of 3-ketosteroid DELTA1-dehydrogenase homologues from Arthrobacter simplex (2020), J. Agric. Food Chem., 68, 9496-9512 .
[Zhang 2018] Zhang, R.; Liu, X.; Wang, Y.; Han, Y.; Sun, J.; Shi, J.; Zhang, B. Identification, function, and application of 3-ketosteroid DELTA1-dehydrogenase isozymes in Mycobacterium neoaurum DSM 1381 for the production of steroidic synthons (2018), Microb. Cell Fact., 17, 77 .
[Qin 2017] Qin, N.; Shen, Y.; Yang, X.; Su, L.; Tang, R.; Li, W.; Wang, M. Site-directed mutagenesis under the direction of in silico protein docking modeling reveals the active site residues of 3-ketosteroid-DELTA1-dehydrogenase from Mycobacterium neoaurum (2017), World J. Microbiol. Biotechnol., 33, 146 .